EC 2.4.1.17: glucuronosyltransferase (BRENDA) (part 3 of 18)

Mulder, G.J. Heterogeneity of hepatic microsomal uridine diphosphate glucuronosyltransferase: a critical evaluation (1974), Biochem. Soc. Trans., 2, 1172-1176.
Organisms: Rattus norvegicus
Protein: evaluation of heterogeneity
Substrates and products: 2-aminophenol + UDPglucuronate -> UDP + (2-aminophenyl)-O-glucuronide; 4-nitrophenol + UDP-glucuronate -> 4-nitrophenyl beta-D-glucuronide + UDP; 8-hydroxyquinoline + UDPglucuronate -> UDP + 8-hydroxyquinoline 8-O-glucuronide; phenolphthalein + UDPglucuronate -> UDP + phenolphthalein O-glucuronide
Inhibitors (-): Phenolphthalein (strong end product inhibition)
Localisation: membrane; microsome
Source tissue: liver

Illing, H.P.A.; Dutton, G.J. Some properties of the uridine diphosphate glucuronyltransferase activity synthesizing thio-beta-D-glucuronides (1973), Biochem. J., 131, 139-147.
Organisms: Gallus gallus, Mus musculus, Rattus norvegicus, Rattus norvegicus Gunn, Rattus norvegicus Wistar
Protein: Wistar strain; Gunn strain; distribution in Wistar and Gunn strain [Rattus norvegicus]; Gunn strain; distribution in Wistar and Gunn strain [Rattus norvegicus Gunn]; Wistar strain [Rattus norvegicus Wistar]
Substrates and products: 4-nitrothiophenol + UDP-glucuronate -> 4-nitrothiophenyl thio-beta-D-glucuronide + UDP [Gallus gallus, Mus musculus, Rattus norvegicus, Rattus norvegicus Gunn, Rattus norvegicus Wistar]; thiophenol + UDPglucuronate -> thiophenyl thio-beta-D-glucuronide + UDP [Rattus norvegicus, Rattus norvegicus Gunn, Rattus norvegicus Wistar]
Metals and ions: Mg2+ (no effect) [Mus musculus]
Activators (+): Phenobarbital [Rattus norvegicus]; Phenobarbital (stimulation of the enzyme in cultured 11-day embryo liver) [Gallus gallus]; UDP-N-acetylglucosamine (activation) [Gallus gallus, Mus musculus, Rattus norvegicus]
KM: effect of UDP-N-acetylglucosamine as activator [Gallus gallus, Mus musculus]
Localisation: microsome [Gallus gallus, Mus musculus, Rattus norvegicus]
Source tissue: kidney [Gallus gallus, Mus musculus, Rattus norvegicus]; liver [Gallus gallus, Mus musculus, Rattus norvegicus]; stomach [Mus musculus]
pH optimum: 7.3-7.8 (4-thionitrophenol, thiophenol and 4-nitrophenol as substrates) [Rattus norvegicus]; 7.4 (4-nitrothiophenol) [Rattus norvegicus]
Storage: 4°C, microsomal preparation: increase of activity towards 4-nitrophenol, maximum of activation at 3 days storage [Mus musculus]

Vessey, D.A.; Goldenberg, J.; Zakim, D. Kinetic properties of microsomal UDP-glucuronyltransferase. Evidence for cooperative kinetics and activation by UDP-N-acetylglucosamine (1973), Biochim. Biophys. Acta, 309, 58-66.
Organisms: Cavia porcellus
Protein: domestic guinea pig
Substrates and products: 4-nitrophenol + UDP-glucuronate -> 4-nitrophenyl beta-D-glucuronide + UDP
Activators (+): UDP-N-acetylglucosamine (fixed concentrations increase the rate of glucuronidation of 4-nitrophenol and 2-aminobenzoate)
Localisation: microsome
Source tissue: liver

Zakim, D.; Goldenberg, J.; Vessey, D.A. Effects of metals on the properties of hepatic microsomal uridine diphosphate glucuronyltransferase (1973), Biochemistry, 12, 4068-4074.
Organisms: Cavia porcellus, Rattus norvegicus
Protein: domestic guinea pig [Cavia porcellus]
Substrates and products: 2-aminobenzoate + UDPglucuronate -> UDP + ? [Cavia porcellus]; 2-aminophenol + UDPglucuronate -> UDP + (2-aminophenyl)-O-glucuronide [Cavia porcellus, Rattus norvegicus]; 4-nitrophenol + UDP-glucuronate -> 4-nitrophenyl beta-D-glucuronide + UDP [Cavia porcellus, Rattus norvegicus]
Metals and ions: Ca2+ [Rattus norvegicus]; Ca2+ (activation in presence of UDP-N-acetylglucosamine) [Cavia porcellus]; Co2+ [Rattus norvegicus]; Co2+ (activation in presence of UDP-N-acetylglucosamine) [Cavia porcellus]; Cu2+ [Rattus norvegicus]; Cu2+ (activation in presence of UDP-N-acetylglucosamine) [Cavia porcellus]; Mg2+ [Rattus norvegicus]; Mg2+ (activation in presence of UDP-N-acetylglucosamine) [Cavia porcellus]; Mn2+ (increase of glucuronidation of 4-nitrophenol and 2-aminobenzoate) [Cavia porcellus]; Zn2+ [Rattus norvegicus]; Zn2+ (activation in presence of UDP-N-acetylglucosamine) [Cavia porcellus]
Activators (+): UDP-N-acetylglucosamine [Rattus norvegicus]; UDP-N-acetylglucosamine (activation in presence of divalent metal ions) [Cavia porcellus]
Inhibitors (-): EDTA (decreases rate of glucuronidation if enzyme is stimulated by UDP-N-acetylglucosamine and divalent metal ions) [Cavia porcellus]
Localisation: microsome [Cavia porcellus, Rattus norvegicus]
Source tissue: liver [Cavia porcellus, Rattus norvegicus]

Gregory, D.H.; Strickland, R.D. Solubilization and characterization of hepatic bilirubin UDP-glucuronyltransferase (1973), Biochim. Biophys. Acta, 327, 36-45.
Organisms: Rattus norvegicus
Substrates and products: bilirubin + UDPglucuronate -> bilirubin monoglucuronoside + bilirubin diglucuronoside + UDP
Metals and ions: Mg2+ (5-20 mM essential, no regulation of the concentration required)
Inhibitors (-): UDP-N-acetylglucosamine (inhibition at high concentration)
Localisation: membrane; microsome
Source tissue: liver
pH optimum: 7.8 (bilirubin)
Temperature optimum: 37 °C
Thermal stability: 40 °C (inactivation above); 45 °C (3 min, 80% reduced activity)
Storage: 4°C, solubilized enzyme stable for 7 days, concentrated form loses 12% of activity

Winsnes, A. Kinetic properties of different forms of hepatic UDPglucuronyltransferase (1972), Biochim. Biophys. Acta, 284, 394-405.
Organisms: Cavia porcellus, Mus musculus, Rattus norvegicus, Rattus norvegicus Wistar
Protein: domestic guinea pig [Cavia porcellus]; Wistar strain [Rattus norvegicus, Rattus norvegicus Wistar]
Substrates and products: 2-aminophenol + UDPglucuronate -> UDP + (2-aminophenyl)-O-glucuronide [Cavia porcellus, Mus musculus, Rattus norvegicus, Rattus norvegicus Wistar]; 4-nitrophenol + UDP-glucuronate -> 4-nitrophenyl beta-D-glucuronide + UDP [Cavia porcellus, Mus musculus, Rattus norvegicus, Rattus norvegicus Wistar]
Activators (+): Phospholipase C (at high substrate concentrations, 4fold activation towards 4-nitrophenol) [Mus musculus]; Phospholipase C (increase of activity in whole microsomes) [Cavia porcellus]; UDP-N-acetylglucosamine (activation) [Cavia porcellus, Mus musculus, Rattus norvegicus]
KM: kinetics of phospholipase-treated, UDP-N-acetylglucosamine-activated, detergent-activated and sonicated enzyme [Cavia porcellus, Mus musculus, Rattus norvegicus]
Localisation: microsome [Cavia porcellus, Mus musculus, Rattus norvegicus]
Source tissue: liver [Cavia porcellus, Mus musculus, Rattus norvegicus]

Winsnes, A. Inhibition of hepatic UDPglucuronyltransferase by nucleotides (1972), Biochim. Biophys. Acta, 289, 88-96.
Organisms: Mus musculus
Substrates and products: 2-aminophenol + UDPglucuronate -> UDP + (2-aminophenyl)-O-glucuronide; 4-nitrophenol + UDP-glucuronate -> 4-nitrophenyl beta-D-glucuronide + UDP
Inhibitors (-): UDP; UMP; UTP
Localisation: microsome
Source tissue: liver

Heirwegh, K.P.M.; van de Vijver, M.; Fevery, J. Assay and properties of dititonin-activated bilirubin uridine diphosphate glucuronyltransferase from rat liver (1972), Biochem. J., 129, 605-618.
Organisms: Rattus norvegicus, Rattus norvegicus Wistar
Protein: Wistar strain [Rattus norvegicus, Rattus norvegicus Wistar]
Substrates and products: bilirubin + UDPglucuronate -> bilirubin monoglucuronoside + bilirubin diglucuronoside + UDP [Rattus norvegicus, Rattus norvegicus Wistar]
Metals and ions: Ca2+ (can partially replace Mg2+) [Rattus norvegicus]; Co2+ (can partially replace Mg2+) [Rattus norvegicus]; Cu2+ (can partially replace Mg2+) [Rattus norvegicus]; Mg2+ (activation, can be partially replaced by Mn2+, Ca2+, Co2+, Cd2+, Fe2+, Pb2+) [Rattus norvegicus]; slight stimulatory effect with Cd2+ and Fe2+ [Rattus norvegicus]; Zn2+ (can partially replace Mg2+) [Rattus norvegicus]
Activators (+): Digitonin (activation) [Rattus norvegicus]
Inhibitors (-): Zn2+ [Rattus norvegicus]
Specific activity: assay conditions [Rattus norvegicus]
Localisation: microsome [Rattus norvegicus]
Source tissue: liver [Rattus norvegicus]
pH optimum: 8 (bilirubin) [Rattus norvegicus]
Temperature optimum: 37 °C [Rattus norvegicus]

Schumacher, R.; Rao, G.S.; Rao, L.M.; Breuer, H. Steroidglucuronyltransferases. 3. Oestradiol-17 3-glucuronyltransferase of the mitochondria of pig intestine (1972), Hoppe-Seyler's Z. Physiol. Chem., 353, 1784-1788.
Organisms: Sus scrofa
Protein: pig
Substrates and products: estradiol-17beta + UDPglucuronate -> estradiol-17beta-3-monoglucuronide + UDP; estriol + UDPglucuronate -> UDP + estriol-16 alpha-glucuronide; estrone + UDPglucuronate -> UDP + estrone 3-O-glucuronide
Metals and ions: Ca2+ (20 mM, activation); Mg2+ (activation at 20 mM)
Activators (+): cysteine (10 mM, slight activation)
Inhibitors (-): ATP (inhibitor at 10 mM, no effect below); diclofenac; estrone (competitive to estradiol-17beta); UDP (0.05 mM inhibits 60% of the activity of the mitochondrial enzyme); Zn2+ (inhibitor above 10mM)
Ki: 0.008 mM for diclofenac
KM: 0.045 mM for 17beta-estradiol; 0.046 mM for estradiol-17beta (range between 0.045 mM and 0.047 mM); 0.16 mM for UDPglucuronic acid
Localisation: cytosol; microsome; mitochondrion
Source tissue: small intestine
pH optimum: 7.5 (Tris/HCl buffer, in Tris/maleate and phosphate buffers the enzyme shows this pH optimum but lower activity)
Temperature optimum: 42 °C (activity increases with rise in incubation temperature)
Thermal stability: 40 °C (inactivation in absence of substrates)

Rao, G.S.; Schumacher, R.; Rao, M.L.; Breuer, H. Steroidglucuronyltransferases. IV. Localization of the oestradiol-17beta-glucuronyltransferase in the outer membrane of the mitochondria of pig intestine (1972), Hoppe-Seyler's Z. Physiol. Chem., 353, 1789-1797.
Organisms: Sus scrofa
Protein: pig
Substrates and products: estradiol-17beta + UDPglucuronate -> estradiol-17beta-3-monoglucuronide + UDP; estrone + UDPglucuronate -> UDP + estrone 3-O-glucuronide
Activators (+): Digitonin (specific activity rises at 6 mg digitonin and returns to the original value at 23 mg)
Inhibitors (-): Digitonin (no inhibition with 2.3 mg/mg protein)
Localisation: microsome; mitochondrial outer membrane
Source tissue: small intestine
Purification: fractionation of the mitochondria by isopynic centrifugation and separation of outer and inner membranes

Götze, W.; Grube, E.; Rao, G.S.; Rao, M.L.; Breuer, H. Steroid glucuronyltransferases. II. Solubilization, purification aand kinetic properties of oestradiol-17 3-glucuronyltransferase from the microsomal fraction of pig intestine (1971), Hoppe-Seyler's Z. Physiol. Chem., 352, 1223-1230.
Organisms: Sus scrofa
Protein: pig
Substrates and products: estradiol-17alpha + UDPglucuronate -> UDP + 17-alpha-estradiol O-glucuronide; estradiol-17beta + UDPglucuronate -> estradiol-17beta-3-monoglucuronide + UDP; estriol + UDPglucuronate -> UDP + estriol-16 alpha-glucuronide; estrone + UDPglucuronate -> UDP + estrone 3-O-glucuronide
Inhibitors (-): estradiol; estrone (competitive to estradiol-17beta)
Ki: 0.005 mM for estradiol
KM: 0.046 mM for estradiol-17beta (range between 0.045 mM and 0.047 mM); 0.22 mM for UDPglucuronic acid
Localisation: microsome
Source tissue: small intestine
Molecular weight: 52000 Da (UGT2B7)
pH optimum: 7 (estradiol-17-beta, Tris/maleate or phosphate buffer); 7.6 (estradiol-17beta as substrate, Tris/HCl buffer)
Temperature range: 50 °C (increase of activity up to 50°C, half-life at 50°C: 15 min)
Thermal stability: 37 °C (stable up to); 50 °C (half-life 15 min); 62 °C (complete inactivation)
Storage: -20°C, stable; 0°C, 14 days, 80% loss of activity

Styczynski, P.; Green, M.; Puig, J.; Coffman, B.; Tephly, T. Purification and properties of a rat liver phenobarbital-inducible 4-hydroxybiphenyl UDP-glucuronosyltransferase (1991), Mol. Pharmacol., 40, 80-84.
Organisms: Rattus norvegicus
Substrates and products: 4-hydroxybiphenyl + UDP-glucuronate -> UDP + 4-hydroxybiphenyl 4-O-beta-D-glucuronide; 4-hydroxybiphenyl + UDPglucuronate -> UDP + 4-hydroxybiphenyl 4-O-beta-D-glucuronide; 4-methylumbelliferone + UDP-glucuronate -> UDP + 4-methylumbelliferyl-7-O-beta-D-glucuronide; 4-nitrophenol + UDP-glucuronate -> 4-nitrophenyl beta-D-glucuronide + UDP; no activity with androsterone; no activity with 4-hydroxycoumarin or 7-methoxycoumarin, conjugation of androsterone; testosterone + UDPglucuronate -> UDP + testosterone O-glucuronide (no activity); UDP-alpha-D-glucuronate + chloramphenicol -> UDP + chloramphenicol beta-D-glucuronide (no activity)
KM: 0.26 mM for 4-Hydroxybiphenyl; 1 mM for UDPglucuronate
Localisation: microsome
Source tissue: liver
Post-translational modification: glycoprotein (N-glycosylated)
Subunits: x * 52500; all values determined by SDS-PAGE
Molecular weight: 52500 Da (x * 52500)

Clarke, D.J.; Burchell, B.; George, S. Characterization and molecular analysis of hepatic microsomal UDP-glucuronosyltransferases in the marine fish, Pleuronestes platessa (1988), Mar. Environ. Res., 24, 105-109.
Organisms: Pleuronectes platessa
Protein: plaice
Substrates and products: 1-naphthol + UDP-glucuronate -> naphth-1-yl-beta-D-glucuronide + UDP; testosterone + UDPglucuronate -> UDP + testosterone O-glucuronide
Localisation: microsome
Source tissue: liver

Bock, K.W.; Schirmer, G.; Green, M.D.; Tephly, T.R. Properties of a 3-methylcholanthrene-inducible phenol UDP-glucuronosyltransferase from rat liver (1988), Biochem. Pharmacol., 37, 1439-1443.
Organisms: Rattus norvegicus
Substrates and products: benzo[a]pyrene-3,6-quinol + UDPglucuronate -> benzo[a]pyrene 3,6-quinol mono- and diglucuronide + UDP
Localisation: microsome
Source tissue: liver
Subunits: additional values for rat isozymes ranging from 51000 to 59000; all values determined by SDS-PAGE
Purification: comparisson between DEAE-Sepharose and chromatofocusing methods

Pesonen, M.; Andersson, T. Subcellular localization and properties of cytochrome P-450 and UDP glucuronosyltransferase in the rainbow trout kidney (1987), Biochem. Pharmacol., 36, 823-829.
Organisms: Oncorhynchus mykiss
Protein: rainbow trout
Substrates and products: 4-nitrophenol + UDP-glucuronate -> 4-nitrophenyl beta-D-glucuronide + UDP
Localisation: microsome
Source tissue: kidney

Coughtrie, M.W.H.; Burchell, B.; Bend, J.R. Purification and properties of rat kidney UDP-glucuronosyltransferase (1987), Biochem. Pharmacol., 36, 245-251.
Organisms: Rattus norvegicus
Substrates and products: 1-naphthol + UDP-glucuronate -> naphth-1-yl-beta-D-glucuronide + UDP; 4-nitrophenol + UDP-glucuronate -> 4-nitrophenyl beta-D-glucuronide + UDP; bilirubin + UDPglucuronate -> bilirubin monoglucuronoside + bilirubin diglucuronoside + UDP; testosterone + UDPglucuronate -> UDP + testosterone O-glucuronide (no activity)
Localisation: microsome
Source tissue: kidney
Subunits: additional values for rat isozymes ranging from 51000 to 59000; all values determined by SDS-PAGE
Purification: two isozymes by a combination of ion-exchange chromatography, gel filtration and affinity chromatography on UDP-hexanolamine Sepharose

Irshaid, Y.M.; Tephly, T.R. Isolation and purification of two human liver UDP-glucuronosyltransferases (1987), Mol. Pharmacol., 31, 27-34.
Organisms: Homo sapiens
Substrates and products: 4-aminobiphenyl + UDPglucuronate -> UDP + ? (catalyzed by isozyme 1 but not by isozyme 2); 4-methylumbelliferone + UDP-glucuronate -> UDP + 4-methylumbelliferyl-7-O-beta-D-glucuronide; 4-nitrophenol + UDP-glucuronate -> 4-nitrophenyl beta-D-glucuronide + UDP; alpha-naphthylamine + UDPglucuronate -> UDP + ?; beta-estradiol + UDPglucuronate -> beta-estradiol-3-glucuronide + UDP (inactive); estriol + UDPglucuronate -> UDP + estriol-16 alpha-glucuronide (catalyzed by isozyme 1 but not by isozyme 2); estrone + UDPglucuronate -> UDP + estrone 3-O-glucuronide (inactive); 36 substrates for HGT2B7H and HGT2B7Y. HGT2B7 glucuronidates both hydroxyl and carboxyl functions of bile acids, retinols and hydroxylated fatty acids; no activity with androsterone, 5alpha-androstane-3alpha,17beta-diol; testosterone + UDPglucuronate -> UDP + testosterone O-glucuronide (no activity)
Activators (+): phosphatidylcholine (required by purified preparations for optimal activity)
Localisation: microsome
Source tissue: liver
Subunits: x * 54000, isozyme 2; x * 53000, isozyme 1; all values determined by SDS-PAGE
Molecular weight: 53000 Da (x * 53000, isozyme 1); 54000 Da (x * 54000, isozyme 2)
Purification: two isozymes purified with chromatofocusing and UDP-hexanolamine Sepharose 4B affinity chromatography
Renaturation: phospholipid required for reconstitution

Puig, J.F.; Tephly, T.R. Isolation and purification of rat liver morphine UDP-glucuronosyltransferase (1986), Mol. Pharmacol., 30, 558-565.
Organisms: Homo sapiens, Rattus norvegicus, Rattus norvegicus Wistar
Protein: Wistar strain [Rattus norvegicus, Rattus norvegicus Wistar]
Substrates and products: 4-hydroxybiphenyl + UDP-glucuronate -> UDP + 4-hydroxybiphenyl 4-O-beta-D-glucuronide (no activity) [Rattus norvegicus, Rattus norvegicus Wistar]; alpha-naphthylamine + UDPglucuronate -> UDP + ? (inactive) [Rattus norvegicus]; bilirubin + UDPglucuronate -> bilirubin monoglucuronoside + bilirubin diglucuronoside + UDP (no activity) [Rattus norvegicus, Rattus norvegicus Wistar]; estrone + UDPglucuronate -> UDP + estrone 3-O-glucuronide (inactive) [Homo sapiens]; no activity with androsterone [Rattus norvegicus, Rattus norvegicus Wistar]; 36 substrates for HGT2B7H and HGT2B7Y. HGT2B7 glucuronidates both hydroxyl and carboxyl functions of bile acids, retinols and hydroxylated fatty acids [Homo sapiens]; morphine + UDP-glucuronate -> UDP + morphine 3,6-diglucuronide [Homo sapiens, Rattus norvegicus, Rattus norvegicus Wistar]; testosterone + UDPglucuronate -> UDP + testosterone O-glucuronide (no activity) [Homo sapiens, Rattus norvegicus, Rattus norvegicus Wistar]
Inhibitors (-): codeine (competitive inhibitor to morphine-UDPGT) [Rattus norvegicus]
Ki: 1.1 mM for codeine (competitive with morphine glucuronidation) [Rattus norvegicus]
Localisation: microsome [Homo sapiens, Rattus norvegicus]
Source tissue: liver [Homo sapiens, Rattus norvegicus]
Subunits: monomer (by chromatofocusing) [Rattus norvegicus]
Molecular weight: 56000 Da (morphine-UDPGT, monomer) [Rattus norvegicus]

Matern, S.; Matern, H.; Farthmann, E.H.; Gerok, W. Hepatic and extrahepatic glucuronidation of bile acids in man. Characterization of bile acid uridine 5-diphosphate-glucuronosyltransferase in hepatic, renal, and intestinal microsomes (1984), J. Clin. Invest., 74, 402-410.
Organisms: Homo sapiens
Substrates and products: chenodeoxycholic acid + UDP-glucuronate -> UDP + ? (low activity in patients with liver cirrhosis and granulomatous hepatitis); deoxycholic acid + UDPglucuronate -> UDP + deoxycholic acid O-glucuronide; glycolithocholic acid + UDPglucuronate -> UDP + glycolithocholic acid O-glucuronide (lowest activity among five bile acids studied); lithocholic acid + UDPglucuronate -> UDP + ? (highest activity among five bile acids studied); ursodeoxycholic acid + UDPglucuronate -> UDP + ursodeoxycholic acid O-glucuronide (highest activity among five bile acids studied)
Localisation: microsome
Source tissue: liver

Aitio, A.; Parkki, M.G. Activation and inhibition of rat hepatic UDP-glucuronyltransferase by mercuric acetate (1981), Xenobiotica, 11, 97-102.
Organisms: Rattus norvegicus
Substrates and products: 4-methylumbelliferone + UDP-glucuronate -> UDP + 4-methylumbelliferyl-7-O-beta-D-glucuronide; bilirubin + UDPglucuronate -> bilirubin monoglucuronoside + bilirubin diglucuronoside + UDP (not inducible by phenobarbital, methylcholanthrene, 2,3,7,8-tetrachlorodibenzo-p-dioxin)
Metals and ions: Hg2+ (activation of bilirubin UDP-glucuronyltransferase)
Inhibitors (-): Hg2+ (inhibition of 4-methylumbelliferone UDP-glucuronyltransferase)
Localisation: microsome
Source tissue: liver

Tukey, R.; Tephly, T. Phospholipid dependency of purified estrone and p-nitrophenol UDP-glucuronyltransferases (1980), Life Sci., 27, 2471-2476.
Organisms: Oryctolagus cuniculus
Protein: rabbit
Substrates and products: 4-nitrophenol + UDP-glucuronate -> 4-nitrophenyl beta-D-glucuronide + UDP; estrone + UDPglucuronate -> UDP + estrone 3-O-glucuronide
Activators (+): choline (required as phospholipid with a polar head group for maximal activity); Lecithins (activation, unsaturated lecithins are more efficient than saturated restoring estrone-UDPG activity whereas saturated lecithins are more efficient than unsaturated in restoring 4-nitrophenol-UDPG activity); Phospholipids (estrone UDP-glucuronosyltransferase is inactive in absence of phospholipids, 300fold stimulation by phospholipids. 4-nitrophenol UDP-glucuronosyltransferase is active in absence of phospholipids, but stimulated between 3fold and 4fold in their presence)
Localisation: microsome
Source tissue: liver

Moulder, G.J. Glucuronidation and its role in regulation of biological activity of drugs (1992), Annu. Rev. Pharmacol. Toxicol., 32, 25-49.
Organisms: Homo sapiens
Protein: overview
Natural substrates and products: elimination of lipid-soluble endogenous compounds and xenobiotics
Localisation: microsome

Burchell, B.; Coughtrie, M.W.H. UDP-glucuronosyltransferases (1989), Pharmacol. Ther., 43, 261-289.
Organisms: Homo sapiens, Rattus norvegicus, Mus musculus
Protein: overview [Homo sapiens, Rattus norvegicus]; mouse, overview [Mus musculus]
Natural substrates and products: elimination of lipid-soluble endogenous compounds and xenobiotics [Mus musculus, Homo sapiens, Rattus norvegicus]
Substrates and products: 7,7,7-triphenylheptanoic acid + UDPglucuronate -> UDP + 7,7,7-triphenylheptanoic acid glucuronide [Rattus norvegicus]; bilirubin + UDPglucuronate -> bilirubin monoglucuronoside + bilirubin diglucuronoside + UDP (Gunn strain liver enzyme inactive) [Rattus norvegicus]; morphine + UDP-glucuronate -> UDP + morphine 3,6-diglucuronide [Mus musculus, Homo sapiens, Rattus norvegicus]
Activators (+): Clofibrate (induces activity of bilirubin-UDPGT) [Homo sapiens, Rattus norvegicus]; Phenobarbital (induces activity towards morphine, chloramphenicol, bilirubin and certain steroids) [Rattus norvegicus]; Phenobarbital (induces activities towards bilirubin and 1-naphthol whereas does not affect activities against morphine and chloramphenicol) [Homo sapiens]; polycyclic aromatic hydrocarbons (induce activity towards simple phenols such as 1-naphthol, 2-aminophenol and mitoxantrone) [Rattus norvegicus]
Localisation: endoplasmic reticulum [Homo sapiens, Rattus norvegicus]; microsome [Mus musculus, Homo sapiens, Rattus norvegicus]
Subunits: x * 54000 by chromatofocusing and affinity chromatography on UDP-hexanolamine Sepharose 4B with 4-aminobiphenyl as a specific substrate [Homo sapiens]; x * 53000 by chromatofocusing and affinity chromatography on UDP-hexanolamine Sepharose 4B with estradiol as a specific substrate [Homo sapiens]; all values determined by SDS-PAGE [Mus musculus, Homo sapiens, Rattus norvegicus]
Molecular weight: 53000 Da (phenol-UDPGT, only isoform detectable in fetal rat liver microsomes) [Rattus norvegicus]; 53000 Da (x * 53000 by chromatofocusing and affinity chromatography on UDP-hexanolamine Sepharose 4B with estradiol as a specific substrate) [Homo sapiens]; 54000 Da (bilirubin-UDPGT, detectable after birth) [Rattus norvegicus]; 54000 Da (x * 54000 by chromatofocusing and affinity chromatography on UDP-hexanolamine Sepharose 4B with 4-aminobiphenyl as a specific substrate) [Homo sapiens]
Stability: extremely unstable during purification [Homo sapiens]
Cloning: expressed in COS-7 cells [Rattus norvegicus]; expressed in COS-7-H25 and HP1 cells [Homo sapiens]
Purification: several methods including chromatofocusing, combined with anion exchange chromatography and/or affinity chromatography of UDP-hexanolamine Sepharose [Rattus norvegicus]; two isozymes purified with chromatofocusing and UDP-hexanolamine Sepharose 4B affinity chromatography [Homo sapiens]

Tephly, T.R. Isolation and purification of UDP-glucuronosyltransferases (1990), Chem. Res. Toxicol., 3, 509-516.
Organisms: Homo sapiens, Rattus norvegicus, Oryctolagus cuniculus
Protein: overview [Homo sapiens, Rattus norvegicus]; rabbit [Oryctolagus cuniculus]
Natural substrates and products: elimination of lipid-soluble endogenous compounds and xenobiotics [Homo sapiens, Rattus norvegicus, Oryctolagus cuniculus]
Substrates and products: estriol + UDPglucuronate -> UDP + estriol-16 alpha-glucuronide [Homo sapiens]
Activators (+): bilirubin (stimulates the glucoronidation of 4-nitrophenol and morphine) [Rattus norvegicus]
Inhibitors (-): 4-nitrophenol glucuronide (inhibits 4-nitrophenol glucuronidation) [Rattus norvegicus]; codeine (competitive inhibitor to morphine-UDPGT) [Rattus norvegicus]; cyproheptadine [Rattus norvegicus]; desmethylcyproheptadine [Rattus norvegicus]; flunitrazepam (competitive inhibitor to morphine glucuronidation) [Rattus norvegicus]; morphine 3-glucuronide (inhibits morphine glucuronidation) [Rattus norvegicus]
Ki: 0.08 mM for cyproheptadine (morphine-UDPGT) [Rattus norvegicus]; 1.3 mM for FNZ [Rattus norvegicus]; 4 mM for desmethylcyproheptadine [Rattus norvegicus]
Localisation: endoplasmic reticulum [Homo sapiens, Rattus norvegicus]; microsome [Homo sapiens, Rattus norvegicus, Oryctolagus cuniculus]
Subunits: x * 56000, morphine-UDPGT [Rattus norvegicus]; x * 56000, 4-nitrophenol-UDPGT [Rattus norvegicus]; x * 52000, 3alpha-hydroxysteroid-UDPGT [Rattus norvegicus]; x * 53000 estriol-UDPGT [Homo sapiens]; all values determined by SDS-PAGE [Homo sapiens, Rattus norvegicus, Oryctolagus cuniculus]; x * 50000, 17beta-hydroxysteroid-UDPGT [Rattus norvegicus]
Molecular weight: 50000 Da (x * 50000, 17beta-hydroxysteroid-UDPGT) [Rattus norvegicus]; 52000 Da (x * 52000, 3alpha-hydroxysteroid-UDPGT) [Rattus norvegicus]; 53000 Da (x * 53000 estriol-UDPGT) [Homo sapiens]; 56000 Da (x * 56000, morphine-UDPGT) [Rattus norvegicus]; 56000 Da (x * 56000, 4-nitrophenol-UDPGT) [Rattus norvegicus]
Cloning: different isozymes expressed in COS-7 [Homo sapiens]
Purification: method [Rattus norvegicus, Oryctolagus cuniculus]; two isozymes purified with chromatofocusing and UDP-hexanolamine Sepharose 4B affinity chromatography [Homo sapiens]

Dutton, G.J. Glucuronidation of Drugs and other Compounds (1980), Glucuronidation of Drugs and other Compounds (CRC Press, Boca Raton, Florida), , .
Organisms: Mammalia
Protein: overview
Natural substrates and products: elimination of lipid-soluble endogenous compounds and xenobiotics
Localisation: microsome

Ritter, J.K.; Crawford, J.M.; Owens, I.S. Cloning of two human liver bilirubin UDP-glucuronosyltransferase cDNAs with expression in COS-1 cells (1991), J. Biol. Chem., 266, 1043-1047.
Organisms: Homo sapiens, Mus musculus
Protein: overview [Homo sapiens]
Substrates and products: bilirubin + UDPglucuronate -> bilirubin monoglucuronoside + bilirubin diglucuronoside + UDP [Homo sapiens]
Localisation: microsome [Mus musculus, Homo sapiens]
Source tissue: liver [Mus musculus, Homo sapiens]
Cloning: 2 bilirubin UDP-glucuronyltransferases, expression in COS-1 cells [Homo sapiens]

Roy-Chowhury, J.; Huang, T.; Kesari, K.; Lederstein, M.; Arias, I.M.; Roy-Chowhury, N. Molecular basis for the lack of bilirubin-specific and 3-methylcholanthrene-inducible UDP-glucuronosyltransferase activities in Gunn rats. The two isoforms are encoded by distinct mRNA species that share an identical single base deletion (1991), J. Biol. Chem., 266, 18294-18298.
Organisms: Rattus norvegicus, Rattus norvegicus Gunn
Protein: Gunn strain; bilirubin UDP-glucuronosyltransferase not in Gunn strain [Rattus norvegicus, Rattus norvegicus Gunn]
Substrates and products: 4-nitrophenol + UDP-glucuronate -> 4-nitrophenyl beta-D-glucuronide + UDP [Rattus norvegicus, Rattus norvegicus Gunn]; bilirubin + UDPglucuronate -> bilirubin monoglucuronoside + bilirubin diglucuronoside + UDP (Gunn strain liver enzyme inactive) [Rattus norvegicus, Rattus norvegicus Gunn]; bilirubin + UDPglucuronate -> bilirubin monoglucuronoside + bilirubin diglucuronoside + UDP (bilirubin-UDPGT and 3-methylcholantrene-UDPGT share an identical point deletion at a region which is conserved in these two isoforms) [Rattus norvegicus, Rattus norvegicus Gunn]
Activators (+): Clofibrate (induces activity of bilirubin-UDPGT) [Rattus norvegicus]
Localisation: microsome [Rattus norvegicus]
Source tissue: liver [Rattus norvegicus]

Matern, H.; Matern, S.; Schelzig, C.; Gerok, W. Bile acid UDP-glucoronyltransferase from human liver. Properties and studies on aglycone substrate specificity (1980), FEBS Lett., 118, 251-254.
Organisms: Homo sapiens
Substrates and products: chenodeoxycholic acid + UDP-glucuronate -> UDP + ?; cholic acid + UDPglucuronate -> cholic acid O-glucuronide; lithocholic acid + UDPglucuronate -> UDP + ?; 36 substrates for HGT2B7H and HGT2B7Y. HGT2B7 glucuronidates both hydroxyl and carboxyl functions of bile acids, retinols and hydroxylated fatty acids; affinity of unconjugated bile acids decrease with increasing number of hydroxyl groups in the bile acid skeleton; ursodeoxycholic acid + UDPglucuronate -> UDP + ursodeoxycholic acid O-glucuronide
Metals and ions: Mg2+ (140% stimulated by 5mM)
Activators (+): Clofibrate; Digitonin (0.6 mg/mg liver protein, 1.8fold activation using non-saturated substrate concentration); Triton X-100 (0.01%, 1.6fold activation using non-saturated substrate concentration)
Inhibitors (-): 4-nitrophenol (uncompetitive to chenodeoxycholic acid); bilirubin (competitive to chenodeoxycholic acid); chenodeoxycholic acid (inhibits glucuronidation of bilirubin); Digitonin (inhibition above 0.6 mg/mg protein; no effect at saturating substrate concentrations); estradiol (competitive to chenodeoxycholic acid); Fe2+; Ni2+; testosterone (noncompetitive to chenodeoxycholic acid); Triton X-100 (above 0.01% v/v; no effect at saturating substrate concentrations); Zn2+
Ki: 0.26 mM for estradiol; 0.28 mM for bilirubin; 2.2 mM for testosterone
KM: 0.083 mM for chenodeoxycholic acid; 0.96 mM for UDPglucuronic acid
Localisation: microsome
Source tissue: liver
pH optimum: 6.7 (chenodeoxycholic acid)
pH range: 6-8 (substrate chenodeoxycholic acid)

Hauser, S.C.; Ziurys, J.C.; Gollan, J.L. Subcellular distribution and regulation of hepatic bilirubin UDP-glucuronyltransferase (1984), J. Biol. Chem., 259, 4527-4533.
Organisms: Rattus norvegicus
Protein: Sprague-Dawley rat
Substrates and products: bilirubin + UDPglucuronate -> bilirubin monoglucuronoside + bilirubin diglucuronoside + UDP
Localisation: Golgi membrane (low activity); microsome; nuclear envelope (low activity); rough endoplasmic reticulum (highest activity); smooth endoplasmic reticulum (highest activity)
Source tissue: liver

Tukey, R.H.; Billings, R.E.; Tephly, T.R. Separation of oestrone UDP-glucuronyltransferase and p-nitrophenol UDP-glucuronyltransferase activities (1978), Biochem. J., 171, 659-663.
Organisms: Oryctolagus cuniculus
Protein: rabbit
Substrates and products: 4-nitrophenol + UDP-glucuronate -> 4-nitrophenyl beta-D-glucuronide + UDP
Specific activity: 0.032 µmol/min/mg (estrone); 0.682 µmol/min/mg (4-nitrophenol)
Localisation: microsome
Source tissue: liver
Purification: two isozymes separated by a method that includes chromatography on DEAE-cellulose DE-52

Grube, E.; Götze, W.; Rao, G.S.; Rao, M.L. Steroid glucuronyltransferases. I. Morphological and biochemical investigations on the oestradiol-17 3-glucuronyltransferase in subcellular fractions of the pig intestine (1971), Hoppe-Seyler's Z. Physiol. Chem., 352, 1215-1222.
Organisms: Sus scrofa
Localisation: microsome
Source tissue: small intestine
Organism: pig

Jansen, P.L.M.; Mulder, G.J.; Burchell, B.; Bock, K.W. New developments in glucuronidation research: report of a workshop on "glucuronidation, its role in health and disease" (1992), Hepatology, 15, 532-544.
Organisms: Homo sapiens, Rattus norvegicus
Protein: overview [Homo sapiens, Rattus norvegicus]
Substrates and products: bilirubin + UDPglucuronate -> bilirubin monoglucuronoside + bilirubin diglucuronoside + UDP [Homo sapiens]; bilirubin + UDPglucuronate -> bilirubin monoglucuronoside + bilirubin diglucuronoside + UDP (expressed after birth) [Rattus norvegicus]; substrate specificity determinates by amino acid sequences in the variable amino-terminal half of the enzyme molecule [Rattus norvegicus]; planar phenols + UDPglucuronate -> UDP + phenylglucuronides (expressed before birth) [Rattus norvegicus]
Activators (+): 3-methylcholanthrene (induces glucuronidation of planar phenols) [Rattus norvegicus]; Phenobarbital [Homo sapiens]; Phenobarbital (induces bilirubin glucuronidation) [Rattus norvegicus]; UDP-N-acetylglucosamine (presumed physiological activator) [Rattus norvegicus]
Inhibitors (-): 2,2,2-triphenyl-UDP (selective inhibitor) [Rattus norvegicus]; 7,7,7-Triphenylheptanoic acid (competitive to bilirubin) [Rattus norvegicus]
Localisation: endoplasmic reticulum membrane [Rattus norvegicus]; endoplasmic reticulum membrane (sequencing data indicate that the enzymes are anchored in the membrane by a carboxy-terminal hydrophobic domain, with a bulk of the polypeptide chain located within the cisternal lumen of the endoplasmic reticulum) [Homo sapiens]
Post-translational modification: Gunn rat strain, inducible phenol-UGT synthesized in the truncated form is not the result of a posttranslational modification [Rattus norvegicus]
Cloning: expressed in COS-7 cells [Rattus norvegicus]; several UGT cloned. Persistently increased expression of phenol-UGT in rat hepatocyte nodules, hepatoma H4IIE cells and various rat liver epithelial cell lines. Expressed in human lung carcinoma A549 cells and human breast cancer MCF7 cells [Homo sapiens]
Purification: two isozymes [Homo sapiens]